Relations of Homo sapiens TAF11 in Comparative Toxicogenomics Database, through Pathway Commons
This database curates links between chemicals and genes. Its gene-to-gene pairs are inferred by rule, often only because both genes are linked to the same chemical, so the cited papers may not show a direct effect.

TAF11 has its expression controlled by INS [PMID 28628672].
TAF11 is affected by 3-isobutyl-1-methyl-7H-xanthine [PMID 28628672]; 4,4'-sulfonyldiphenol [PMID 28628672]; CGP 52608 [PMID 28238834]; Lactic Acid [PMID 30851411]; N(alpha)-methyl-L-tryptophan [PMID 31054353]; Resveratrol [PMID 23557933]; acrylamide [PMID 32763439]; bisphenol A [PMID 29161229, 29275510]; copper(II) sulfate [PMID 19549813, 19789285]; cyclosporin A [PMID 25562108]; dexamethasone [PMID 28628672]; formaldehyde [PMID 20655997]; hydrogen peroxide [PMID 20044591]; indometacin [PMID 28628672]; nickel dichloride [PMID 17312168]; paracetamol [PMID 21420995]; valproic acid [PMID 23179753, 27188386, 29154799].
TAF11 is in a complex with RORA.